No-Alkenyl-Thiohydroximate-O-Sulfates (cpd27675) in ModelSEED biochemistry

formula CNO4RS2, charge -2; SMILES *C(=S)[N-]OS(=O)(=O)[O-]

Synonyms: (Z)-thiohydroximate-O-sulfate; a (Z)-N-(sulfonatooxy)alkanimidothioate; an N-(sulfonatooxy)alkanimidothioic acid without a terminal double bond; an aliphatic thiohydroximate-O-sulfate without a terminal alkene

MetaCyc No-Alkenyl-Thiohydroximate-O-Sulfates; ChEBI 183089

Formed in:
- H2O + Glucosinolates <=> D-Glucose + H+ + No-Alkenyl-Thiohydroximate-O-Sulfates (rxn56680)
Consumed in:
- No-Alkenyl-Thiohydroximate-O-Sulfates <=> Sulfate + Nitriles (rxn24645)
- No-Alkenyl-Thiohydroximate-O-Sulfates <=> Sulfate + S + R-CN (rxn54765)
- H+ + No-Alkenyl-Thiohydroximate-O-Sulfates <=> Sulfate + ISOTHIOCYANATES (rxn56685)